MNXR204155: reaction in the MetaNetX namespace

Reaction: UDP + keratan sulfate II biosynthesis, precursor 5 + 2 H(+) = UDP-N-acetyl-alpha-D-glucosamine + keratan sulfate II biosynthesis, precursor 4
Mass and charge balanced.

The same reaction in each source database:
- VMH AG13T2g: UDP-N-acetyl-alpha-D-glucosamine(2-) + keratan sulfate II biosynthesis, precursor 4 => h + UDP + keratan sulfate II biosynthesis, precursor 5
